Relations of Homo sapiens FTL in Comparative Toxicogenomics Database, through Pathway Commons
This database curates links between chemicals and genes. Its gene-to-gene pairs are inferred by rule, often only because both genes are linked to the same chemical, so the cited papers may not show a direct effect.

FTL catalyses a step that precedes the step catalysed by CP [PMID 12572680, 16822677, 20655381]; FXN [PMID 16822677, 17101455]; NQO1 [PMID 16822677, 17178108].
FTL changes the state of APP [PMID 15993987, 16822677]; CASP3 [PMID 16822677, 27916511, 31678598]; EGLN1 [PMID 16649251, 16822677]; FEN1 [PMID 16822677, 20622253]; FTH1 [PMID 16822677, 17070541]; FXN [PMID 16822677, 16911956]; HBA1 [PMID 16822677]; HBA2 [PMID 16822677]; HDAC8 [PMID 16681389, 16822677]; IFNG [PMID 15799959, 16822677]; NEIL1 [PMID 16822677, 20622253]; NEIL2 [PMID 16822677, 20622253]; PARP1 [PMID 16822677, 31678598]; POLB [PMID 16822677, 20622253]; SLC40A1 [PMID 16822677, 20655381]; TF [PMID 2039817, 8782865, 11193083, 15214510, 16564538, 16631400 and 8 more].
FTL controls expression of ALDH1A1 [PMID 33969609]; H2AX [PMID 30914192]; KLF4 [PMID 33969609]; SOX2 [PMID 33969609]; TFRC [PMID 16039939].
FTL has its expression controlled by ACO1; ARNT [PMID 33969609]; HIF1A [PMID 33969609]; NAT10 [PMID 35877022]; NFE2L2 [PMID 23699174, 28289076]; NOG [PMID 27188386]; NQO1 [PMID 17724089]; PIK3CA [PMID 20453058]; PRKD2 [PMID 37951334]; PRMT1 [PMID 23699174]; TGFB1 [PMID 30165855]; TP53 [PMID 19946333]; TP73.
FTL has its state changed by ABCB1 [PMID 12644586, 15861398]; ABCG2 [PMID 12644586, 16790936, 19232821, 37660740]; AKR1B1 [PMID 12644586, 37257577]; AQP7 [PMID 11972053, 32406909]; AQP9 [PMID 11972053, 19341753, 32406909]; AS3MT [PMID 28537708, 32406909]; B2M [PMID 12644586, 16841247]; CP [PMID 12644586, 20801540]; CTSL [PMID 23968587, 32406909]; CYP2C19 [PMID 20443640, 24350712, 27464947]; CYP3A4 [PMID 20443640, 27464947]; CYP3A5 [PMID 20443640, 27464947]; CYP3A7 [PMID 20443640, 27464947]; ESR1 [PMID 16790936, 31689473]; FTH1 [PMID 12644586]; FTMT [PMID 12644586, 21616139]; FXN [PMID 12644586, 16120311]; GCLC [PMID 16790936]; GSTO1 [PMID 16930657, 32406909]; HAMP [PMID 12644586, 16460831, 16648237]; HFE [PMID 10085150, 12393473, 12644586, 16823846, 16841247, 16877869 and 3 more]; HMOX1 [PMID 12644586, 15602829, 19136476]; MAP2K4 [PMID 16707465]; MAP2K7 [PMID 16707465]; MT1A [PMID 16790936, 22995156].
FTL has its state changed by MT2A [PMID 12644586, 16790936, 20303360, 21328412]; NGB [PMID 12644586, 19154338]; PNP [PMID 12928150, 19248796, 32406909]; SLC11A2 [PMID 12220667, 12388109, 12644586, 16039939, 16790936, 16841247 and 5 more]; SLC22A4 [PMID 12644586, 37453608]; SLC22A5 [PMID 12644586, 37453608]; SLC29A4 [PMID 12644586, 37453608]; SLC39A14 [PMID 16790936, 28904291]; SLC39A8 [PMID 12644586, 16790936, 22345571, 22898811, 26102734, 34822840]; SLC47A1 [PMID 16790936, 27871888]; SLC47A2 [PMID 16790936, 27871888]; SLC9A1 [PMID 12644586]; SLCO1B1 [PMID 16479312, 32406909]; SOD1 [PMID 12644586, 16272461]; SOD2 [PMID 12644586, 18760346]; TF [PMID 2308257, 8782865, 11335103, 12644586, 16988841]; TFRC [PMID 12644586, 17091493, 17101452, 24964743, 34648132]; TMPRSS6 [PMID 12644586, 19820698, 19820699]; TNF [PMID 12644586, 16790936, 16793930, 22345571]; TRPM7 [PMID 16790936, 32080757]; TRPV5 [PMID 16790936, 23968883]; TRPV6 [PMID 16790936, 21146870, 23968883].
FTL is affected by (1->3)-beta-D-glucan [PMID 16239567]; 1,3-benzothiazole-2-thiol [PMID 24211530]; 1-chloro-2,4-dinitrobenzene [PMID 20566472]; 17beta-estradiol [PMID 22574217, 30165855]; 2,2',4,4',5,5'-hexachlorobiphenyl [PMID 25686467]; 2,4-D [PMID 15878651]; 2-methylcholine [PMID 21179406]; 3,3',4,4',5-pentachlorobiphenyl [PMID 25686467]; 5-(hydroxymethyl)cytosine [PMID 24214992]; 5-Hydroxythalidomide; 7beta-aminocephalosporanic acid [PMID 24211530]; Arsenic [PMID 16386771, 25304211, 32525701]; Arsenic Trioxide [PMID 15894607, 20458559, 26705709]; Bandrowski's base [PMID 20566472]; Copper [PMID 16386771, 20971185, 33271249]; FREE Fe [PMID 12393473, 15893546, 16039939, 16877034]; Iron [PMID 12393473, 15893546, 16039939, 16877034]; Lactic Acid [PMID 20566472, 30851411]; Manganese [PMID 16386771, 16545456, 16568477]; N(alpha)-methyl-L-tryptophan [PMID 31054353]; N-benzyloxycarbonyl-L-leucyl-L-leucyl-L-leucinal [PMID 16707465]; N-methylnicotinate [PMID 29959986]; Rosiglitazone [PMID 19556978]; S-(1,2-dichlorovinyl)-L-cysteine [PMID 36576512]; Salinomycin [PMID 19682730].
FTL is affected by Selenium [PMID 19244175]; Silver [PMID 26551752]; Vanadium [PMID 16386771]; Zinc deficiency [PMID 12888634, 15984569]; [6]-Shogaol [PMID 25148906]; acrolein [PMID 24211530]; acrylamide [PMID 32763439]; alcohol [PMID 24025710]; all-trans-retinoic acid [PMID 15894607, 17218384, 23724009, 33167477]; alpha-hexylcinnamaldehyde [PMID 20566472]; amiodarone [PMID 36586010]; ammonium hexachloroplatinate [PMID 24211530]; antimonite [PMID 32076005]; antimycin A [PMID 33512557]; arsenite(3-) [PMID 32076005, 32406909]; atrazine [PMID 22378314]; azoxystrobin [PMID 33512557]; bafilomycin A1 [PMID 37951334]; benzo[a]pyrene [PMID 32717239]; benzoic acid [PMID 20566472]; bisphenol A [PMID 25047013, 25181051, 29275510, 30903817, 33376534]; cadmium atom [PMID 31738976]; cadmium dichloride [PMID 25106854]; cadmium sulfate [PMID 12064557, 14676411, 21783983]; cannabidiol [PMID 31518892].
FTL is affected by carmustine [PMID 15980968]; chloropicrin [PMID 24211530]; chloroquine [PMID 37951334]; cinnamaldehyde [PMID 24211530]; cinnamyl alcohol [PMID 20566472]; cisplatin [PMID 27392435, 33969609]; citraconic acid [PMID 28289076]; cobalt atom [PMID 16386771, 16877034]; cobalt dichloride [PMID 19320972]; deguelin [PMID 33512557]; desferrioxamine B [PMID 10397746, 11054110, 12644586, 16568477, 18073202]; diallyl trisulfide [PMID 16707465, 34995734]; dicrotophos [PMID 28302478]; dimethyl fumarate [PMID 28289076]; dimethylarsinous acid [PMID 20886546]; dioxygen [PMID 33969609]; dipotassium bis[mu-tartrato(4-)]diantimonate(2-) trihydrate [PMID 28713220]; disulfiram [PMID 20566472]; diuron [PMID 35967413]; dorsomorphin [PMID 27188386]; doxorubicin [PMID 12644586, 29803840]; elesclomol [PMID 18723479]; ellipticine; epichlorohydrin [PMID 24211530]; ethanol [PMID 15963989].
FTL is affected by etoposide [PMID 33969609]; eugenol [PMID 20566472]; fenpyroximate [PMID 33512557]; folic acid [PMID 17868486]; ginkgetin [PMID 25968939]; hexamethylene diisocyanate [PMID 24211530]; hexane [PMID 20566472]; hydrogen peroxide [PMID 12414654, 16707465]; iron dichloride [PMID 35984750]; iron(2+) sulfate (anhydrous) [PMID 16039939]; iron(3+) sulfate [PMID 16877034]; iron(III) citrate [PMID 29959986]; isoeugenol [PMID 20566472]; ivermectin [PMID 32959892]; lead diacetate [PMID 11578147, 27562236]; lead(0) [PMID 37386098]; menadione [PMID 12414654, 12644586, 20044591]; mercury dibromide [PMID 26272509, 27188386]; methapyrilene [PMID 28935588]; methyl methanesulfonate [PMID 23649840]; methyl salicylate [PMID 20566472]; methylmercury chloride [PMID 23179753, 26272509, 27188386, 28001369]; methylparaben [PMID 31745603]; nickel atom [PMID 16386771, 16877034]; nickel dichloride [PMID 16039939, 16649251, 17018869].
FTL is affected by nickel sulfate [PMID 20566472]; p-chloromercuribenzoic acid [PMID 26272509, 27188386]; paraquat [PMID 12644586]; phenethyl isothiocyanate [PMID 26678675]; phenylmercury acetate [PMID 26272509, 27188386]; picoxystrobin [PMID 33512557]; potassium nitrate [PMID 15878651]; propan-2-ol [PMID 20566472]; razoxane [PMID 12644586]; rotenone [PMID 21570952, 36586010]; silver molecular entity [PMID 29703973]; sirolimus [PMID 21245298]; sodium arsenate [PMID 12727804]; sodium arsenite [PMID 20371982, 21281968, 22692362, 23699174, 24516582, 25879800 and 3 more]; sodium dodecyl sulfate [PMID 20566472]; sulforaphane [PMID 31838189]; tebufenpyrad [PMID 33512557]; temozolomide [PMID 31758290]; tert-butyl hydroperoxide [PMID 12414654, 15963989]; tetrachloro-1,4-benzoquinone [PMID 24214992]; thifluzamide [PMID 33512557]; thiram [PMID 24211530]; trichostatin A [PMID 24935251, 24973648, 26272509, 27188386]; triclosan [PMID 30510588]; valproic acid [PMID 23179753, 27188386, 28001369].
FTL is in a complex with FTMT; G3BP1; HIF1A.